Silymarin as a phytopharmaceutical agent: advances in mechanistic insights, formulation strategies, and pre-clinical applications
Silymarin as a phytopharmaceutical agent: advances in mechanistic insights, formulation strategies, and pre-clinical applications. Mahewish Sayyad, et al. Front Pharmacol. 2025 Nov 27;16(NA). PMC12695834, F5

Stress and survival signalling pathway (a) Inhibition of the MAPK–p38 pathway: Silymarin reduces phosphorylation of p38 MAPK, by attenuating inflammatory responses, while in cancer cells it can shift the balance toward apoptosis and growth suppression; (b) JAK/STAT suppression: Silymarin inhibits Janus kinase–mediated activation and nuclear translocation of signal transducer and activator of transcription (STAT) proteins, leading to decreased expression of genes involved in proliferation, angiogenesis, and survival

Possible Homo sapiens genes, matched automatically to the figure's text: CDC42, IRAK1, TRAF6, CCL2, ATF1, BCL2
